Protoheme biosynthesis in Mycobacterium tuberculosis (strain ATCC 25618 / H37Rv)

Class: Porphyrin-containing compound metabolism

Member: Coproporphyrinogen III oxidase, gene cgoX (Rv2677c), UniProt P9WMP1, EC 1.3.3.15
  coproporphyrinogen III + 3 O2 => coproporphyrin III + 3 H2O2 [RHEA:43436]
  Cofactors: FAD
  Location: Cytoplasm
  Function: Involved in coproporphyrin-dependent heme b biosynthesis. Catalyzes the oxidation of coproporphyrinogen III to coproporphyrin III.
  Evidence for the pathway: curator inference (PMID:25711532)
Member: Coproheme decarboxylase, gene chdC (Rv2676c), UniProt P9WL45, EC 1.3.98.5
  Fe-coproporphyrin III + 2 H2O2 + 2 H(+) => heme b + 2 CO2 + 4 H2O [RHEA:56516] PMID:25646457
  Fe-coproporphyrin III + H2O2 + H(+) => harderoheme III + CO2 + 2 H2O [RHEA:57940]
  harderoheme III + H2O2 + H(+) => heme b + CO2 + 2 H2O [RHEA:57944]
  Cofactors: Fe-coproporphyrin III
  Function: Involved in coproporphyrin-dependent heme b biosynthesis (PubMed:25646457). Catalyzes the decarboxylation of Fe-coproporphyrin III (coproheme) to heme b (protoheme IX), the last step of the pathway (PubMed:25646457). The reaction occurs in a stepwise manner with a three-propionate intermediate (By similarity).
  Evidence for the pathway: experimental (PMID:20543190, PMID:25646457, PMID:25711532)
Member: Coproporphyrin III ferrochelatase, gene cpfC (Rv1485), UniProt P9WNE3, EC 4.99.1.9
  coproporphyrin III + Fe(2+) => Fe-coproporphyrin III + 2 H(+) [RHEA:49572] PMID:25646457
  Cofactors: [2Fe-2S] cluster
  Location: Cytoplasm
  Evidence for the pathway: experimental (PMID:15850757, PMID:25646457, PMID:25711532)
